orobanchol + H2O = orobanchol ABC-rings + 5-hydroxy-3-methylfuran-2(5H)-one
Rhea reaction RHEA:76515

Left side:
- orobanchol: CHEBI:195254; formula C19H22O6, charge 0; SMILES CC1=C[C@H](O/C=C2/C(=O)O[C@H]3C4=C(CCCC4(C)C)[C@H](O)[C@@H]23)OC1=O
- H2O [water]: CHEBI:15377; formula H2O, charge 0; SMILES O
Right side:
- orobanchol ABC-rings: CHEBI:195257; formula C14H18O4, charge 0; SMILES CC1(C)CCCC2=C1[C@@H]1OC(=O)/C(=C/O)[C@@H]1[C@H]2O
- 5-hydroxy-3-methylfuran-2(5H)-one: CHEBI:195253; formula C5H6O3, charge 0; SMILES CC1=CC(O)OC1=O
Reaction SMILES (left to right): [H][C@@]12OC(=O)/C(=C/O[C@H]3C=C(C)C(=O)O3)[C@]1([H])[C@@H](O)C1=C2C(C)(C)CCC1.[H]O[H]>>[H][C@@]12OC(=O)/C(=C/O)[C@]1([H])[C@@H](O)C1=C2C(C)(C)CCC1.CC1=CC(O)OC1=O
Status: approved, chemically balanced.

Enzymes curated in Swiss-Prot (1 proteins, 1 organisms):
- Arabidopsis thaliana (Mouse-ear cress): CXE15, Strigolactones hydrolase CXE15 (Q9FG13; physiological direction left-to-right; experimental; PMID:34764442)

Literature: PMID:34764442
